RHEA:34975: (R)-pantothenate(in) = (R)-pantothenate(out)

Left side:
- (R)-pantothenate (inside): CHEBI:29032; formula C9H16NO5, charge -1; SMILES CC(C)(CO)[C@@H](O)C(=O)NCCC(=O)[O-]
Right side:
- (R)-pantothenate (outside): CHEBI:29032; formula C9H16NO5, charge -1; SMILES CC(C)(CO)[C@@H](O)C(=O)NCCC(=O)[O-]
Reaction SMILES (left to right): CC(C)(CO)[C@@H](O)C(=O)NCCC(=O)[O-]>>CC(C)(CO)[C@@H](O)C(=O)NCCC(=O)[O-]
Status: approved, transport across a membrane, chemically balanced.
